flucythrinate
Danio rerio, Comparative Toxicogenomics Database, MeSH C027975

Flucythrinate results in increased expression of mRNA:
- hspb11 (PMID 27029555)

Effects on cell and tissue processes:
- flucythrinate results in decreased muscle structure development, in Embryonic Structures (PMID 27029555)
